ABCF1 (Homo sapiens): relations recorded in PhosphoSitePlus

ABCF1 has its phosphorylation controlled by CSNK2A1 [PMID 15302935, 16083285, 17081983, 17287340, 17894550, 18088087 and 60 more].